Glucosylceramidase (gene GBA, UniProt Q2KHZ8, BMDBP00131)

Organism: Bos taurus
Type: enzyme
EC: 3.2.1.45, 2.4.1.-, 3.2.1.-, 3.2.1.46
General function: Involved in cation binding

Pathways:
Sphingolipid Metabolism (SMP0087244)

Associated metabolites:
D-Glucose; Glucosylsphingosine; Ceramide (d18:1/12:0); Ceramide (d18:1/9Z-18:1); Ceramide (d18:1/16:0); Ceramide (d18:1/18:0); Ceramide (d18:1/20:0); Ceramide (d18:1/22:0); Ceramide (d18:1/24:1(15Z)); Ceramide (d18:1/26:1(17Z)); Ceramide (d18:1/26:0); Ceramide (d18:1/24:0); Ceramide (d18:1/25:0)